Ortholog: bacillolysin
KEGG ortholog K01400
Symbol: nprE
EC: 3.4.24.28

Functional classification
* KEGG Orthology (KO) > Brite Hierarchies > Protein families: metabolism > Peptidases and inhibitors
* Enzymes > 3. Hydrolases > 3.4  Acting on peptide bonds (peptidases) > 3.4.24  Metalloendopeptidases > 3.4.24.28  bacillolysin
* Peptidases and inhibitors > Metallo peptidases > Family M4: thermolysin family

Genes in model organisms
* Bacillus subtilis subsp. subtilis 168: nprE

Cross-references
* COG: COG3227

References
* Vasantha N et al. Genes for alkaline protease and neutral protease from Bacillus amyloliquefaciens contain a large open reading frame between the regions coding for signal sequence and mature protein. J Bacteriol 159:811-9 (1984) PMID:6090391
* Yang MY et al. Cloning of the neutral protease gene of Bacillus subtilis and the use of the cloned gene to create an in vitro-derived deletion mutation. J Bacteriol 160:15-21 (1984) PMID:6090407
* Winters P et al. The ampS-nprE (124 degrees-127 degrees) region of the Bacillus subtilis 168 chromosome: sequencing of a 27 kb segment and identification of several genes in the area. Microbiology 142 ( Pt 11):3033-7 (1996) PMID:8969500
* Takagi M et al. Nucleotide sequence and promoter region for the neutral protease gene from Bacillus stearothermophilus. J Bacteriol 163:824-31 (1985) PMID:2993245
